Relations of Homo sapiens LINC01524 in Comparative Toxicogenomics Database, through Pathway Commons

LINC01524 is affected by O-methyleugenol [PMID 32234424]; S-(1,2-dichlorovinyl)-L-cysteine [PMID 35811015]; benzo[a]pyrene [PMID 32234424]; lipopolysaccharide [PMID 35811015].